L-lysine biosynthesis via DAP pathway in Legionella pneumophila (strain Lens)

Class: Amino-acid biosynthesis

Sub-pathway: (S)-tetrahydrodipicolinate from L-aspartate
Step 3 of 4: 4-hydroxy-tetrahydrodipicolinate synthase, gene dapA (lpl2234), UniProt Q5WUD4, EC 4.3.3.7
  L-aspartate 4-semialdehyde + pyruvate = (2S,4S)-4-hydroxy-2,3,4,5-tetrahydrodipicolinate + H2O + H(+) [RHEA:34171]
  Location: Cytoplasm
  Function: Catalyzes the condensation of (S)-aspartate-beta-semialdehyde [(S)-ASA] and pyruvate to 4-hydroxy-tetrahydrodipicolinate (HTPA).
  Evidence for the pathway: by sequence model
Step 4 of 4: 4-hydroxy-tetrahydrodipicolinate reductase, gene dapB (lpl0131), UniProt Q5X090, EC 1.17.1.8
  (S)-2,3,4,5-tetrahydrodipicolinate + NAD(+) + H2O = (2S,4S)-4-hydroxy-2,3,4,5-tetrahydrodipicolinate + NADH + H(+) [RHEA:35323]
  (S)-2,3,4,5-tetrahydrodipicolinate + NADP(+) + H2O = (2S,4S)-4-hydroxy-2,3,4,5-tetrahydrodipicolinate + NADPH + H(+) [RHEA:35331]
  Location: Cytoplasm
  Function: Catalyzes the conversion of 4-hydroxy-tetrahydrodipicolinate (HTPA) to tetrahydrodipicolinate.
  Evidence for the pathway: by sequence model

Sub-pathway: LL-2,6-diaminopimelate from (S)-tetrahydrodipicolinate (succinylase route)
Step 1 of 3: 2,3,4,5-tetrahydropyridine-2,6-dicarboxylate N-succinyltransferase, gene dapD (lpl0919), UniProt Q5WY20, EC 2.3.1.117
  (S)-2,3,4,5-tetrahydrodipicolinate + succinyl-CoA + H2O = (S)-2-succinylamino-6-oxoheptanedioate + CoA [RHEA:17325]
  Location: Cytoplasm
  Evidence for the pathway: by sequence model
Step 3 of 3: Succinyl-diaminopimelate desuccinylase, gene dapE (lpl0918), UniProt Q5WY21, EC 3.5.1.18
  N-succinyl-(2S,6S)-2,6-diaminopimelate + H2O = (2S,6S)-2,6-diaminopimelate + succinate [RHEA:22608]
  Cofactors: Zn(2+), Co(2+)
  Function: Catalyzes the hydrolysis of N-succinyl-L,L-diaminopimelic acid (SDAP), forming succinate and LL-2,6-diaminopimelate (DAP), an intermediate involved in the bacterial biosynthesis of lysine and meso-diaminopimelic acid, an essential component of bacterial cell walls.
  Evidence for the pathway: by sequence model

Sub-pathway: DL-2,6-diaminopimelate from LL-2,6-diaminopimelate
Step 1 of 1: Diaminopimelate epimerase, gene dapF (lpl0407), UniProt Q5WZH5, EC 5.1.1.7
  (2S,6S)-2,6-diaminopimelate = meso-2,6-diaminopimelate [RHEA:15393]
  Location: Cytoplasm
  Function: Catalyzes the stereoinversion of LL-2,6-diaminopimelate (L,L-DAP) to meso-diaminopimelate (meso-DAP), a precursor of L-lysine and an essential component of the bacterial peptidoglycan.
  Evidence for the pathway: by sequence model
